Reaction: O2 + 1,2-Dihydroxy-8-carboxynaphthalene <-> 2-Carboxy-2-hydroxy-8-carboxychromene (SABIO-RK)